Organism: Homo sapiens
Source: HGNC, mainclass

Members (5):
- CDH1, CDH15, CDH2, CDH3, CDH4

Category: Type I classical cadherins